# GBA deficiency
KEGG variant 2629v1, Homo sapiens
Type: 
Gene: GBA1  lysosomal acid glucosylceramidase isoform 1 precursor

## Variations
  mutations; OmimVar: 606463

## Networks
  Sphingolipid degradation (nt06014)
  Cornified envelope formation (nt06545)
  Lysosome (nt06551)

## Diseases
  Gaucher disease (H00126)
  Sphingolipidosis (H00423)

## Drugs that target it
  Alglucerase: D02810
  Imiglucerase: D03020<JP/US>
  Taliglucerase alfa: D09675<US>
  Velaglucerase alfa: D09029<JP/US>

## References
  Latham T et al. Complex alleles of the acid beta-glucosidase gene in Gaucher disease. Am J Hum Genet 47:79-86 (1990) PMID:2349952
  Koprivica V et al. Analysis and classification of 304 mutant alleles in patients with type 1 and type 3 Gaucher disease. Am J Hum Genet 66:1777-86 (2000) doi:10.1086/302925
